A mathematical model

- alpha,alpha-Trehalose [intracellular]: symbol C01083
- Glutathione [intracellular]: symbol C00051
- 3'-Phosphoadenylyl sulfate [intracellular]: symbol C00053
- UDP-D-galactose [intracellular]: symbol C00052
- H2O2 [intracellular]: symbol C00027
- N-(L-Arginino)succinate [intracellular]: symbol C03406
- L-Glutamate [intracellular]: symbol C00025
- 2-Oxoglutarate [intracellular]: symbol C00026
- 3-Methylbutanoyl-CoA [intracellular]: symbol C02939
- Squalene [intracellular]: symbol C00751
- L-Citrulline (E) [extracellular]: symbol CE00327
- 4-amino-4-deoxychorismate [intracellular]: symbol C11355
- UDPglucose [intracellular]: symbol C00029
- Tetrahydropteroyltri-L-glutamate [intracellular]: symbol C04144
- all-trans-Octaprenyl diphosphate [intracellular]: symbol C04146
- Indoleglycerol phosphate [intracellular]: symbol C03506
- Propenoyl-CoA [intracellular]: symbol C00894
- Octanoyl-[acp] [intracellular]: symbol C05752
- AMP [intracellular]: symbol C00020
- (S)-2-Acetolactate [intracellular]: symbol C06010
- Lipoylprotein [intracellular]: symbol C02051
- Deoxyuridine (E) [extracellular]: symbol CE00526
- D-Fructose 1-phosphate [intracellular]: symbol C01094
- Acetyl-CoA [intracellular]: symbol C00024
- Iron [intracellular]: symbol C00023
- Pyruvate [intracellular]: symbol C00022
- S-Adenosyl-L-homocysteine [intracellular]: symbol C00021
- Indole-3-acetate [intracellular]: symbol C00954
- 3-Hydroxypropionyl-CoA [intracellular]: symbol C05668
- Oxaloacetate [intracellular]: symbol C00036
- Glycine [intracellular]: symbol C00037
- Zinc [intracellular]: symbol C00038
- Phosphatidylserine [intracellular]: symbol C02737
- Potassium (E) [extracellular]: symbol CE00238
- Siroheme [intracellular]: symbol C00748
- 5-(2-Hydroxyethyl)-4-methylthiazole [intracellular]: symbol C04294
- Phosphoribosyl-ATP [intracellular]: symbol C02739
- L-Alanyl-tRNA [intracellular]: symbol C00886
- Isochorismate [intracellular]: symbol C00885
- 2',3'-Cyclic AMP [intracellular]: symbol C02353
- L-Leucyl-tRNA [intracellular]: symbol C02047
- (S)-2-Aceto-2-hydroxybutanoate [intracellular]: symbol C06006
- (R)-2,3-Dihydroxy-3-methylpentanoate [intracellular]: symbol C06007
- Deoxycytidine [intracellular]: symbol C00881
- Dephospho-CoA [intracellular]: symbol C00882
- (3R)-3-Methyl-2-oxopentanoic acid [intracellular]: symbol C06008
- (S)-3-Hydroxyisobutyrate [intracellular]: symbol C06001
- (S)-Methylmalonate semialdehyde [intracellular]: symbol C06002
- D-Glucose [intracellular]: symbol C00031
- (S)-3-Hydroxyisobutyryl-CoA [intracellular]: symbol C06000
- 2,5-Diamino-6-(5'-triphosphoryl-3',4'-trihydroxy-2'-oxopentyl)- [intracellular]: symbol C06148
- Acetate [intracellular]: symbol C00033
- 2-Succinylbenzoate [intracellular]: symbol C02730
- GDP [intracellular]: symbol C00035
- 3-Dehydroquinate [intracellular]: symbol C00944
- Manganese [intracellular]: symbol C00034
- Deoxyguanosine (E) [extracellular]: symbol CE00330
- 3-Methyl-2-oxobutanoic acid [intracellular]: symbol C00141
- GMP [intracellular]: symbol C00144
- 5,10-Methylenetetrahydrofolate [intracellular]: symbol C00143
- D-1-Aminopropan-2-ol O-phosphate [intracellular]: symbol C04122
- HCO3- [intracellular]: symbol C00288
- Magnesium (E) [extracellular]: symbol CE00305
- 2-Methylmaleate [intracellular]: symbol C02226
- dGTP [intracellular]: symbol C00286
- Xanthosine [intracellular]: symbol C01762
- Hydrogen sulfide [intracellular]: symbol C00283
- Hydrogen [intracellular]: symbol C00282
- 2-Phenylacetamide [intracellular]: symbol C02505
- 2-Isopropylmalate [intracellular]: symbol C02504
- Sulfur [intracellular]: symbol C00087
- Nitrite [intracellular]: symbol C00088
- D-Fructose 6-phosphate [intracellular]: symbol C00085
- Urea [intracellular]: symbol C00086
- Acetaldehyde [intracellular]: symbol C00084
- ITP [intracellular]: symbol C00081
- L-Proline [intracellular]: symbol C00148
- (S)-Malate [intracellular]: symbol C00149
- L-Tyrosine [intracellular]: symbol C00082
- Adenine [intracellular]: symbol C00147
- H+ [intracellular]: symbol C00080
- Molybdenum [intracellular]: symbol C00150
- tRNA(Ser) [intracellular]: symbol C01650
- L-Asparagine [intracellular]: symbol C00152
- tRNA(Trp) [intracellular]: symbol C01652
- 5-Methylcytosine [intracellular]: symbol C02376
- tRNA(Thr) [intracellular]: symbol C01651
- Palmitoyl-CoA [intracellular]: symbol C00154
- N-Acetyl-L-glutamate 5-phosphate [intracellular]: symbol C04133
- L-Homocysteine [intracellular]: symbol C00155
- Sulfide [intracellular]: symbol C00297
- L-Arogenate [intracellular]: symbol C00826
- Uridine [intracellular]: symbol C00299
- Menaquinone [intracellular]: symbol C00828
- Lipoate [intracellular]: symbol C00725
- Cadmium (E) [extracellular]: symbol CE01413
- 3-Carboxy-4-methyl-2-oxopentanoate [intracellular]: symbol C04236
- Orotate [intracellular]: symbol C00295
- Inosine [intracellular]: symbol C00294
- Oligopeptide [intracellular]: symbol C00098
- beta-Alanine [intracellular]: symbol C00099
- Sulfite [intracellular]: symbol C00094
- D-Fructose [intracellular]: symbol C00095
- L-Cysteine [intracellular]: symbol C00097
- Succinyl-CoA [intracellular]: symbol C00091
- Citrate [intracellular]: symbol C00158
- (R)-2-Methylmalate [intracellular]: symbol C02612
- D-Mannose [intracellular]: symbol C00159
- tRNA(Val) [intracellular]: symbol C01653
- UDPglucuronate [intracellular]: symbol C00167
- 5-Phosphoribosylamine [intracellular]: symbol C03090
- Deamino-NAD+ [intracellular]: symbol C00857
- Phenylpyruvate [intracellular]: symbol C00166
- Acetoacetate [intracellular]: symbol C00164
- Acetyl adenylate [intracellular]: symbol C05993
- Propanoate [intracellular]: symbol C00163
- tRNA(Glu) [intracellular]: symbol C01641
- tRNA(Gln) [intracellular]: symbol C01640
- Betaine [intracellular]: symbol C00719
- (S)-4-Amino-5-oxopentanoate [intracellular]: symbol C03741
- Hypoxanthine [intracellular]: symbol C00262
- Glycolaldehyde [intracellular]: symbol C00266
- 3-Oxoacyl-CoA [intracellular]: symbol C00264
- L-Homoserine [intracellular]: symbol C00263
- CTP [intracellular]: symbol C00063
- CDPdiacylglycerol [intracellular]: symbol C00269
- L-Glutamine [intracellular]: symbol C00064
- alpha-D-Glucose [intracellular]: symbol C00267
- FMN [intracellular]: symbol C00061
- L-Arginine [intracellular]: symbol C00062
- beta-Carotene [intracellular]: symbol C02094
- Thiamin diphosphate [intracellular]: symbol C00068
- L-Serine [intracellular]: symbol C00065
- tRNA(Ile) [intracellular]: symbol C01644
- tRNA(Leu) [intracellular]: symbol C01645
- tRNA(Gly) [intracellular]: symbol C01642
- tRNA(His) [intracellular]: symbol C01643
- dTDPgalactose [intracellular]: symbol C02097
- tRNA(Phe) [intracellular]: symbol C01648
- tRNA(Pro) [intracellular]: symbol C01649
- Hydroxypyruvate [intracellular]: symbol C00168
- 3-Hydroxyisovaleryl-CoA [intracellular]: symbol C05998
- tRNA(Lys) [intracellular]: symbol C01646
- tRNA(Met) [intracellular]: symbol C01647
- Carbamoyl phosphate [intracellular]: symbol C00169
- O2.- [intracellular]: symbol C00704
- Cobalt [intracellular]: symbol C00175
- dCDP [intracellular]: symbol C00705
- 2-Isopropylmaleate [intracellular]: symbol C02631
- Thymine [intracellular]: symbol C00178
- Phosphatidylglycerophosphate [intracellular]: symbol C03892
- dTDPglucose [intracellular]: symbol C00842
- D-Mannose 6-phosphate [intracellular]: symbol C00275
- tRNA(Cys) [intracellular]: symbol C01639
- L-Methionine [intracellular]: symbol C00073
- Phosphoenolpyruvate [intracellular]: symbol C00074
- Vitamin B12 (E) [extracellular]: symbol CE05776
- UTP [intracellular]: symbol C00075
- L-Ornithine [intracellular]: symbol C00077
- L-Tryptophan [intracellular]: symbol C00078
- 2-Phosphoglycolate [intracellular]: symbol C00988
- L-Phenylalanine [intracellular]: symbol C00079
- 5-Amino-4-imidazolecarboxyamide [intracellular]: symbol C04051
- 3-Dehydroshikimate [intracellular]: symbol C02637
- Agmatine [intracellular]: symbol C00179
- tRNA(Ala) [intracellular]: symbol C01635
- Cytidine (E) [extracellular]: symbol CE00475
- tRNA(Arg) [intracellular]: symbol C01636
- Copper [intracellular]: symbol C00070
- tRNA(Asn) [intracellular]: symbol C01637
- tRNA(Asp) [intracellular]: symbol C01638

Reactions
1. D-Fructose-2,6-bisphosphate 2-phosphohydrolase: D-Fructose 2,6-bisphosphate [intracellular] + H2O [intracellular] => Orthophosphate [intracellular] + D-Fructose 6-phosphate [intracellular]
2. LL-2,6-Diaminoheptanedioate 2-epimerase: LL-2,6-Diaminoheptanedioate [intracellular] <=> meso-2,6-Diaminoheptanedioate [intracellular]
3. N-Succinyl-LL-2,6-diaminoheptanedioate amidohydrolase: N-Succinyl-LL-2,6-diaminoheptanedioate [intracellular] + H2O [intracellular] <=> Succinate [intracellular] + LL-2,6-Diaminoheptanedioate [intracellular]
4. 2.4.1.15: UDPglucose [intracellular] + alpha-D-Glucose 6-phosphate [intracellular] => UDP [intracellular] + alpha,alpha'-Trehalose 6-phosphate [intracellular] + H+ [intracellular]
5. alpha-D-Glucose 6-phosphate ketol-isomerase: alpha-D-Glucose 6-phosphate [intracellular] <=> beta-D-Glucose 6-phosphate [intracellular]
6. 4.4.1.1; 4.4.1.8: L-Cysteine [intracellular] + H2O [intracellular] => Hydrogen sulfide [intracellular] + Pyruvate [intracellular] + NH3 [intracellular] + 2 H+ [intracellular]
7. alpha-D-Glucose 6-phosphate ketol-isomerase: alpha-D-Glucose 6-phosphate [intracellular] <=> D-Fructose 6-phosphate [intracellular]
8. 6.6.1.1: ATP [intracellular] + Protoporphyrin [intracellular] + Magnesium [intracellular] + H2O [intracellular] <=> ADP [intracellular] + Orthophosphate [intracellular] + Magnesium protoporphyrin [intracellular] + 3 H+ [intracellular]
9. 2.4.2.4: Deoxyinosine [intracellular] + Orthophosphate [intracellular] => Hypoxanthine [intracellular] + 2-Deoxy-D-ribose 1-phosphate [intracellular]
10. 2.7.7.63: Lipoyl-AMP [intracellular] + Apoprotein [intracellular] => Protein N6-(lipoyl)lysine [intracellular] + AMP [intracellular] + H+ [intracellular]
11. Indole hydro-lyase (adding indoleglycerol-phosphate): Indole [intracellular] + D-Glyceraldehyde 3-phosphate [intracellular] <=> Indoleglycerol phosphate [intracellular]
12. 2.7.7.63: ATP [intracellular] + Lipoate [intracellular] => Pyrophosphate [intracellular] + Lipoyl-AMP [intracellular]
13. 5.4.2.7: 2-Deoxy-D-ribose 1-phosphate [intracellular] <=> 2-Deoxy-D-ribose 5-phosphate [intracellular]
14. Ferrocytochrome-c:oxygen oxidoreductase: Nitrite [intracellular] + Ferrocytochrome c [intracellular] + H+ [intracellular] => Nitric oxide [intracellular] + H2O [intracellular] + Ferricytochrome c [intracellular]
15. Ammonia:ferredoxin oxidoreductase: Nitrite [intracellular] + 6 Reduced ferredoxin [intracellular] + H+ [intracellular] => NH3 [intracellular] + 2 H2O [intracellular] + 6 Oxidized ferredoxin [intracellular]
16. 2.7.1.15: Deoxyribose [intracellular] + ATP [intracellular] => 2-Deoxy-D-ribose 5-phosphate [intracellular] + ADP [intracellular] + H+ [intracellular]
17. 2.8.1.8: Octanoyl-[acp] [intracellular] + 2 Sulfur [intracellular] + 2 S-Adenosyl-L-methionine [intracellular] => Lipoyl-[acp] [intracellular] + 2 L-Methionine [intracellular] + 2 5'-Deoxyadenosine [intracellular]
18. 2.3.1.181: Lipoyl-[acp] [intracellular] + Apoprotein [intracellular] => Protein N6-(lipoyl)lysine [intracellular] + Acyl-carrier protein [intracellular]
19. 6.3.1.-: Cobyrinate [intracellular] + 2 L-Glutamine [intracellular] + 2 ATP [intracellular] + 2 H2O [intracellular] <=> Cob(II)yrinate a,c diamide [intracellular] + 2 L-Glutamate [intracellular] + 2 ADP [intracellular] + 2 Orthophosphate [intracellular] + 2 H+ [intracellular]
20. 5.4.1.2: Cobalt-precorrin 8 [intracellular] <=> Cobyrinate [intracellular]
21. 2.1.1.-: Cobalt-precorrin 5 [intracellular] + S-Adenosyl-L-methionine [intracellular] + H2O [intracellular] <=> Cobalt-precorrin 6 [intracellular] + S-Adenosyl-L-homocysteine [intracellular] + Acetaldehyde [intracellular] + 2 H+ [intracellular]
22. 2.1.1.133: Cobalt-precorrin 4 [intracellular] + S-Adenosyl-L-methionine [intracellular] <=> Cobalt-precorrin 5 [intracellular] + S-Adenosyl-L-homocysteine [intracellular]
23. 2.1.1.132: Cobalt-dihydro-precorrin 6 [intracellular] + 2 S-Adenosyl-L-methionine [intracellular] <=> Cobalt-precorrin 8 [intracellular] + 2 S-Adenosyl-L-homocysteine [intracellular] + CO2 [intracellular] + H+ [intracellular]
24. 1.3.1.54: Cobalt-precorrin 6 [intracellular] + NADPH [intracellular] + H+ [intracellular] <=> Cobalt-dihydro-precorrin 6 [intracellular] + NADP+ [intracellular]
25. Ethanol:NAD+ oxidoreductase: Ethanol [intracellular] + NAD+ [intracellular] <=> Acetaldehyde [intracellular] + NADH [intracellular] + H+ [intracellular]
26. 2.5.1.-: 1,4-Dihydroxy-2-naphthoate [intracellular] + all-trans-Octaprenyl diphosphate [intracellular] => 2-Demethylmenaquinone [intracellular] + Pyrophosphate [intracellular] + CO2 [intracellular] + 2 H+ [intracellular]
27. 2.5.1.30: all-trans-Hexaprenyl diphosphate [intracellular] + Isopentenyl diphosphate [intracellular] => all-trans-Heptaprenyl diphosphate [intracellular] + Pyrophosphate [intracellular] + H+ [intracellular]
28. Isocitrate:NADP+ oxidoreductase (decarboxylating): Isocitrate [intracellular] + NADP+ [intracellular] <=> Oxalosuccinate [intracellular] + NADPH [intracellular] + H+ [intracellular]
29. 2.5.1.33: all-trans-Pentaprenyl diphosphate [intracellular] + Isopentenyl diphosphate [intracellular] => all-trans-Hexaprenyl diphosphate [intracellular] + Pyrophosphate [intracellular] + H+ [intracellular]
30. L-Alanine:glyoxylate aminotransferase: L-Alanine [intracellular] + Glyoxylate [intracellular] => Pyruvate [intracellular] + Glycine [intracellular]
31. 2.5.1.11: all-trans-Heptaprenyl diphosphate [intracellular] + Isopentenyl diphosphate [intracellular] => all-trans-Octaprenyl diphosphate [intracellular] + Pyrophosphate [intracellular] + H+ [intracellular]
32. Citrate oxaloacetate-lyase ((pro-3S)-CH2COO- -->acetate): Citrate [intracellular] => Acetate [intracellular] + Oxaloacetate [intracellular]
33. LeuC/D: (R)-2-Methylmalate [intracellular] => 2-Methylmaleate [intracellular] + H2O [intracellular]
34. (R)-2-Methyl-3-oxopropanoyl-CoA 2-epimerase: (S)-2-Methyl-3-oxopropanoyl-CoA [intracellular] <=> (R)-2-Methyl-3-oxopropanoyl-CoA [intracellular]
35. LeuC/D: 2-Methylmaleate [intracellular] + H2O [intracellular] => D-erythro-3-Methylmalate [intracellular]
36. 2.1.1.131: Cobalt-precorrin 3 [intracellular] + S-Adenosyl-L-methionine [intracellular] <=> Cobalt-precorrin 4 [intracellular] + S-Adenosyl-L-homocysteine [intracellular]
37. L-Glutamine:D-fructose-6-phosphate aminotransferase (hexose: L-Glutamine [intracellular] + D-Fructose 6-phosphate [intracellular] => L-Glutamate [intracellular] + D-Glucosamine 6-phosphate [intracellular] + H+ [intracellular]
38. 2.1.1.130: Cobalt-precorrin 2 [intracellular] + S-Adenosyl-L-methionine [intracellular] + H+ [intracellular] <=> Cobalt-precorrin 3 [intracellular] + S-Adenosyl-L-homocysteine [intracellular]
39. 4.99.1.3: Sirohydrochlorin [intracellular] + Cobalt [intracellular] <=> Cobalt-precorrin 2 [intracellular] + 2 H+ [intracellular]
40. (3S)-Citryl-CoA oxaloacetate-lyase: Acetyl-CoA [intracellular] + Oxaloacetate [intracellular] => (3S)-Citryl-CoA [intracellular]
41. L-Aspartate:2-oxoglutarate aminotransferase: L-Aspartate [intracellular] + 2-Oxoglutarate [intracellular] <=> Oxaloacetate [intracellular] + L-Glutamate [intracellular]
42. Creatinine amidohydrolase: Creatinine [intracellular] + H2O [intracellular] <=> Creatine [intracellular]
43. L-Aspartic acid:oxygen oxidoreductase (deaminating): L-Aspartate [intracellular] + H2O [intracellular] + Oxygen [intracellular] => Oxaloacetate [intracellular] + NH3 [intracellular] + H2O2 [intracellular] + H+ [intracellular]
44. 6.1.1.1: ATP [intracellular] + L-Tyrosine [intracellular] + tRNA(Tyr) [intracellular] => AMP [intracellular] + Pyrophosphate [intracellular] + L-Tyrosyl-tRNA(Tyr) [intracellular] + H+ [intracellular]
45. Guanine aminohydrolase: Guanine [intracellular] + H2O [intracellular] => Xanthine [intracellular] + NH3 [intracellular] + H+ [intracellular]
46. Uridine:orthophosphate ribosyltransferase: Uridine [intracellular] + Orthophosphate [intracellular] <=> Uracil [intracellular] + D-Ribose 1-phosphate [intracellular]
47. Cytidine aminohydrolase: Cytidine [intracellular] + H2O [intracellular] => Uridine [intracellular] + NH3 [intracellular]
48. 6.3.3.2: ATP [intracellular] + 5-Formyltetrahydrofolate [intracellular] => ADP [intracellular] + Orthophosphate [intracellular] + 5,10-Methenyltetrahydrofolate [intracellular]
49. 3-Dehydroquinate hydro-lyase: 3-Dehydroquinate [intracellular] <=> 3-Dehydroshikimate [intracellular] + H2O [intracellular]
50. 2-Dehydro-3-deoxy-D-arabino-heptonate 7-phosphate phosphate-lyase: 2-Dehydro-3-deoxy-D-arabino-heptonate 7-phosphate [intracellular] <=> 3-Dehydroquinate [intracellular] + Orthophosphate [intracellular]
51. (R)-Lactaldehyde:NAD+ oxidoreductase (glutathione-formylating): (R)-Lactaldehyde [intracellular] + Glutathione [intracellular] + NAD+ [intracellular] <=> (R)-S-Lactoylglutathione [intracellular] + NADH [intracellular] + H+ [intracellular]
52. ATP phosphohydrolase (protein-secreting): ATP [intracellular] + H2O [intracellular] => ADP [intracellular] + Orthophosphate [intracellular] + H+ [intracellular]
53. 1.3.99.22: Coproporphyrinogen III [intracellular] + 2 S-Adenosyl-L-methionine [intracellular] <=> Protoporphyrinogen IX [intracellular] + 2 CO2 [intracellular] + 2 L-Methionine [intracellular] + 2 5'-Deoxyadenosine [intracellular]
54. ATP pyrophosphate-lyase (cyclizing): ATP [intracellular] => 3',5'-Cyclic AMP [intracellular] + Pyrophosphate [intracellular] + H+ [intracellular]
55. 2.1.2.10: 5,10-Methenyltetrahydrofolate [intracellular] + H2O [intracellular] => 5-Formyltetrahydrofolate [intracellular] + H+ [intracellular]
56. 2.5.1.61: 4 Porphobilinogen [intracellular] + H2O [intracellular] <=> Hydroxymethylbilane [intracellular] + 4 NH3 [intracellular]
57. Orotidine-5'-phosphate:pyrophosphate phosphoribosyltransferase: Orotidine 5'-phosphate [intracellular] + Pyrophosphate [intracellular] + H+ [intracellular] <=> Orotate [intracellular] + 5-Phospho-alpha-D-ribose 1-diphosphate [intracellular]
58. ATP:CMP phosphotransferase: ATP [intracellular] + dCMP [intracellular] <=> ADP [intracellular] + dCDP [intracellular]
59. 2'-Deoxycytidine 5'-monophosphate phosphohydrolase: dCMP [intracellular] + H2O [intracellular] => Deoxycytidine [intracellular] + Orthophosphate [intracellular]
60. (S)-Dihydroorotate:oxygen oxidoreductase: (S)-Dihydroorotate [intracellular] + Oxygen [intracellular] + H+ [intracellular] <=> Orotate [intracellular] + H2O2 [intracellular]
61. Inosine:orthophosphate ribosyltransferase: Inosine [intracellular] + Orthophosphate [intracellular] <=> Hypoxanthine [intracellular] + D-Ribose 1-phosphate [intracellular]
62. 2.5.1.48: Cystathionine [intracellular] + Succinate [intracellular] + H+ [intracellular] <=> O-Succinyl-L-homoserine [intracellular] + L-Cysteine [intracellular]
63. 5,10-Methylenetetrahydrofolate:dUMP C-methyltransferase: dUMP [intracellular] + 5,10-Methylenetetrahydrofolate [intracellular] => Dihydrofolate [intracellular] + dTMP [intracellular]
64. ATP:nucleoside-diphosphate phosphatransferase: ATP [intracellular] + dUDP [intracellular] <=> ADP [intracellular] + dUTP [intracellular]
65. isochorismate:2-oxoglutarate:cyclodienyltransferase(decarboxylating,: 2-Oxoglutarate [intracellular] + Isochorismate [intracellular] + H+ [intracellular] => 2-Succinyl-6-hydroxy-2,4-cyclohexadiene-1-carboxylate [intracellular] + Pyruvate [intracellular] + CO2 [intracellular]
66. Xanthosine 5'-phosphate phosphohydrolase: Xanthosine 5'-phosphate [intracellular] + H2O [intracellular] => Xanthosine [intracellular] + Orthophosphate [intracellular]
67. -: 4-Methyl-2-oxopentanoate [intracellular] + CO2 [intracellular] <=> 3-Carboxy-4-methyl-2-oxopentanoate [intracellular] + H+ [intracellular]
68. 3.5.4.9: 5,10-Methenyltetrahydrofolate [intracellular] + H2O [intracellular] <=> 10-Formyltetrahydrofolate [intracellular] + H+ [intracellular]
69. Dimethylallyl-diphosphate:isopentenyl-diphosphate: Dimethylallyl diphosphate [intracellular] + Isopentenyl diphosphate [intracellular] => Pyrophosphate [intracellular] + Geranyl diphosphate [intracellular] + H+ [intracellular]
70. ATP:nucleoside-diphosphate phosphatransferase: ATP [intracellular] + dGDP [intracellular] <=> ADP [intracellular] + dGTP [intracellular]
71. dATP:pyruvate O2-phosphotransferase: dGTP [intracellular] + Pyruvate [intracellular] => dGDP [intracellular] + Phosphoenolpyruvate [intracellular] + H+ [intracellular]
72. 2.7.7.24: dTTP [intracellular] + D-Glucose 1-phosphate [intracellular] <=> Pyrophosphate [intracellular] + dTDPglucose [intracellular]
73. LeuB: D-erythro-3-Methylmalate [intracellular] + NAD+ [intracellular] => 2-Oxobutanoate [intracellular] + CO2 [intracellular] + NADH [intracellular]
74. Propanoyl-CoA:carbon-dioxide ligase (ADP-forming): ATP [intracellular] + Propanoyl-CoA [intracellular] + HCO3- [intracellular] => ADP [intracellular] + Orthophosphate [intracellular] + (S)-2-Methyl-3-oxopropanoyl-CoA [intracellular] + H+ [intracellular]
75. 3.1.3.-: Thiamin monophosphate [intracellular] + H2O [intracellular] => Thiamin [intracellular] + Orthophosphate [intracellular]
76. 2.7.7.32: dTTP [intracellular] + alpha-D-Galactose 1-phosphate [intracellular] <=> Pyrophosphate [intracellular] + dTDPgalactose [intracellular]
77. O-Succinyl-L-homoserine succinate-lyase (adding cysteine): O-Succinyl-L-homoserine [intracellular] + H2O [intracellular] => 2-Oxobutanoate [intracellular] + Succinate [intracellular] + NH3 [intracellular] + 2 H+ [intracellular]
78. ATP:nucleoside-diphosphate phosphatransferase: ATP [intracellular] + dCDP [intracellular] <=> ADP [intracellular] + dCTP [intracellular]
79. L-threonine ammonia-lyase: L-Threonine [intracellular] => 2-Oxobutanoate [intracellular] + NH3 [intracellular] + H+ [intracellular]
80. dCTP aminohydrolase: dCTP [intracellular] + H2O [intracellular] => dUTP [intracellular] + NH3 [intracellular]
81. 1.1.1.119: D-Glucose [intracellular] + NADP+ [intracellular] => D-Glucono-1,5-lactone [intracellular] + NADPH [intracellular] + H+ [intracellular]
82. 2.5.1.-: Geranylgeranyl diphosphate [intracellular] + Isopentenyl diphosphate [intracellular] => all-trans-Pentaprenyl diphosphate [intracellular] + Pyrophosphate [intracellular] + H+ [intracellular]
83. (R)-S-Lactoylglutathione methylglyoxal-lyase (isomerizing): Glutathione [intracellular] + Methylglyoxal [intracellular] => (R)-S-Lactoylglutathione [intracellular]
84. 4-Aminobutanoate:2-oxoglutarate aminotransferase: 4-Aminobutanoate [intracellular] + 2-Oxoglutarate [intracellular] => Succinate semialdehyde [intracellular] + L-Glutamate [intracellular]
85. Indole-3-acetamide amidohydrolase: Indole-3-acetamide [intracellular] + H2O [intracellular] <=> Indole-3-acetate [intracellular] + NH3 [intracellular] + H+ [intracellular]
86. 2.7.4.7: ATP [intracellular] + 4-Amino-2-methyl-5-phosphomethylpyrimidine [intracellular] => ADP [intracellular] + 2-Methyl-4-amino-5-hydroxymethylpyrimidine diphosphate [intracellular]
87. D-Glucose-6-phosphate phosphohydrolase: H2O [intracellular] + alpha-D-Glucose 6-phosphate [intracellular] => D-Glucose [intracellular] + Orthophosphate [intracellular]
88. 3-Hydroxypropionyl-CoA hydro-lyase: 3-Hydroxypropionyl-CoA [intracellular] <=> Propenoyl-CoA [intracellular] + H2O [intracellular]
89. Phenylacetaldehyde:NAD+ oxidoreductase: Phenylacetaldehyde [intracellular] + NAD+ [intracellular] + H2O [intracellular] <=> Phenylacetic acid [intracellular] + NADH [intracellular] + 2 H+ [intracellular]
90. Aldehyde:NADP+ oxidoreductase: Phenylacetaldehyde [intracellular] + NADP+ [intracellular] + H2O [intracellular] <=> Phenylacetic acid [intracellular] + NADPH [intracellular] + 2 H+ [intracellular]
91. L-Alanine:tRNA(Ala) ligase (AMP-forming): ATP [intracellular] + L-Alanine [intracellular] + tRNA(Ala) [intracellular] => AMP [intracellular] + Pyrophosphate [intracellular] + L-Alanyl-tRNA [intracellular] + H+ [intracellular]
92. 2.3.1.30: L-Serine [intracellular] + Acetyl-CoA [intracellular] <=> O-Acetyl-L-serine [intracellular] + CoA [intracellular]
93. 5-Amino-2-oxopentanoate:2-oxoglutarate aminotransferase: L-Histidinol phosphate [intracellular] + 2-Oxoglutarate [intracellular] + H+ [intracellular] <=> 3-(Imidazol-4-yl)-2-oxopropyl phosphate [intracellular] + L-Glutamate [intracellular]
94. L-Serine:pyruvate aminotransferase: L-Serine [intracellular] + Pyruvate [intracellular] + H+ [intracellular] <=> Hydroxypyruvate [intracellular] + L-Alanine [intracellular]
95. 2-Phenylacetamide amidohydrolase: 2-Phenylacetamide [intracellular] + H2O [intracellular] <=> Phenylacetic acid [intracellular] + NH3 [intracellular] + H+ [intracellular]
96. L-O-Phosphoserine phosphohydrolase: O-Phospho-L-serine [intracellular] + H2O [intracellular] => L-Serine [intracellular] + Orthophosphate [intracellular]
97. ATP:pantetheine-4'-phosphate adenylyltransferase: ATP [intracellular] + Pantetheine 4'-phosphate [intracellular] => Pyrophosphate [intracellular] + Dephospho-CoA [intracellular]
98. L-aspartate:L-glutamine amido-ligase (AMP-forming): ATP [intracellular] + L-Aspartate [intracellular] + L-Glutamine [intracellular] + H2O [intracellular] => AMP [intracellular] + Pyrophosphate [intracellular] + L-Asparagine [intracellular] + L-Glutamate [intracellular] + 3 H+ [intracellular]
99. Carbon-dioxide:L-glutamine amido-ligase (ADP-forming,: 2 ATP [intracellular] + L-Glutamine [intracellular] + HCO3- [intracellular] + H2O [intracellular] => 2 ADP [intracellular] + Orthophosphate [intracellular] + L-Glutamate [intracellular] + Carbamoyl phosphate [intracellular] + 2 H+ [intracellular]
100. Butanoyl-CoA:oxygen 2-oxidoreductase: Butanoyl-CoA [intracellular] + FAD [intracellular] => FADH2 [intracellular] + Crotonoyl-CoA [intracellular]
101. Acetyl-CoA:acetyl-CoA C-acetyltransferase: Acetyl-CoA [intracellular] + Butanoyl-CoA [intracellular] <=> CoA [intracellular] + 3-Oxohexanoyl-CoA [intracellular]
102. 6.1.1.9: ATP [intracellular] + L-Valine [intracellular] + tRNA(Val) [intracellular] => AMP [intracellular] + Pyrophosphate [intracellular] + L-Valyl-tRNA(Val) [intracellular] + H+ [intracellular]
103. 2-Amino-4-hydroxy-6-hydroxymethyl-7,8-dihydropteridine-: 2-Amino-7,8-dihydro-4-hydroxy-6-(diphosphooxymethyl)pteridine [intracellular] + 4-Aminobenzoate [intracellular] => Pyrophosphate [intracellular] + Dihydropteroate [intracellular] + H+ [intracellular]
104. ATP:nucleoside-diphosphate phosphatransferase: ATP [intracellular] + CDP [intracellular] <=> ADP [intracellular] + CTP [intracellular]
105. UTP:ammonia ligase(ADP-forming): ATP [intracellular] + UTP [intracellular] + NH3 [intracellular] => ADP [intracellular] + Orthophosphate [intracellular] + CTP [intracellular] + H+ [intracellular]
106. 2.4.2.4: Deoxyadenosine [intracellular] + Orthophosphate [intracellular] <=> Adenine [intracellular] + 2-Deoxy-D-ribose 1-phosphate [intracellular]
107. UTP:ammonia ligase(ADP-forming): ATP [intracellular] + UTP [intracellular] + L-Glutamine [intracellular] + H2O [intracellular] => ADP [intracellular] + Orthophosphate [intracellular] + CTP [intracellular] + L-Glutamate [intracellular] + 2 H+ [intracellular]
108. 1.8.1.4: Dihydrolipoamide [intracellular] + NAD+ [intracellular] <=> Lipoamide [intracellular] + NADH [intracellular] + H+ [intracellular]
109. L-Arginine carboxy-lyase: L-Arginine [intracellular] + H+ [intracellular] <=> Agmatine [intracellular] + CO2 [intracellular]
110. CTP aminohydrolase: CTP [intracellular] + H2O [intracellular] => UTP [intracellular] + NH3 [intracellular]
111. O-Succinyl-L-homoserine succinate-lyase (adding cysteine): O-Succinyl-L-homoserine [intracellular] + L-Cysteine [intracellular] => L-Cystathionine [intracellular] + Succinate [intracellular] + H+ [intracellular]
112. 1.14.99.30: zeta-Carotene [intracellular] => Neurosporene [intracellular] + Hydrogen [intracellular]
113. D-Fructose 1-phosphate D-glyceraldehyde-3-phosphate-lyase: D-Fructose 1-phosphate [intracellular] <=> Glycerone phosphate [intracellular] + D-Glyceraldehyde [intracellular]

This is Gonzalez2010_N_pharaonis_metabolism (BioModels MODEL1011080001).

Publication: PMID 20543878

This is metabolic network reconstruction of Natronomonas pharaonis described in the article
Characterization of growth and metabolism of the haloalkaliphile Natronomonas pharaonis.
Gonzalez O, Oberwinkler T, Mansueto L, Pfeiffer F, Mendoza E, Zimmer R, Oesterhelt D. PLoS Comput Biol. 2010 Jun 3;6(6):e1000799. PMID: 20543878 , DOI: e1000799. doi:10.1371/journal.pcbi.1000799
Abstract:
Natronomonas pharaonis is an archaeon adapted to two extreme conditions: high salt concentration and alkaline pH. It has become one of the model organisms for the study of extremophilic life. Here, we present a genome-scale, manually curated metabolic reconstruction for the microorganism. The reconstruction itself represents a knowledge base of the haloalkaliphile's metabolism and, as such, would greatly assist further investigations on archaeal pathways. In addition, we experimentally determined several parameters relevant to growth, including a characterization of the biomass composition and a quantification of carbon and oxygen consumption. Using the metabolic reconstruction and the experimental data, we formulated a constraints-based model which we used to analyze the behavior of the archaeon when grown on a single carbon source. Results of the analysis include the finding that Natronomonas pharaonis, when grown aerobically on acetate, uses a carbon to oxygen consumption ratio that is theoretically near-optimal with respect to growth and energy production. This supports the hypothesis that, under simple conditions, the microorganism optimizes its metabolism with respect to the two objectives. We also found that the archaeon has a very low carbon efficiency of only about 35%. This inefficiency is probably due to a very low P/O ratio as well as to the other difficulties posed by its extreme environment.
This model was downloaded from the supplemetary materials to the article. To make this file valid SBML, some minor changes had to be done. The reaction Test_sink and empty lists were removed. (part 2 of 6)